Relations between molecules in a Homo sapiens pathway from PathBank.
These relations were computed from reaction records, so a cited paper may support only one of the underlying steps.

histamine affects HRH1 [PMID 2419744, 11238657, 12147327, 16354729, 18360087, 23333628].
1-phosphatidyl-1D-myo-inositol 4,5-bisphosphate is consumed under control of PLCB1 [PMID 11672421, 11752597, 15219998, 15343367, 17376402].
1-phosphatidyl-1D-myo-inositol 4,5-bisphosphate is used to produce 1D-myo-inositol 1,4,5-trisphosphate [PMID 7486687, 10579907, 11399424, 11672421, 11752597, 13678960 and 5 more]; 1,2-diacyl-sn-glycerol.
PLCB1 controls production of 1D-myo-inositol 1,4,5-trisphosphate [PMID 1319997, 1328213, 1708307, 2558572, 3144974, 7683662 and 35 more]; 1,2-diacyl-sn-glycerol [PMID 1333955, 1374290, 1376928, 1599430, 1644792, 1705565 and 20 more].
ITPR1 controls transport of the chemical calcium(2+) [PMID 1693919, 11413485, 12471263, 15545263, 16920709, 17429043 and 5 more].
Found in complexes with one another: GNAQ, GNB1, GNG2, HRH1 [PMID 7972043, 9238069, 10518015, 15004227, 15782186, 16099817 and 3 more].
GNAQ interacts with PLCB1 [PMID 11753430, 12193606, 16754659].
NFKB1 interacts with PRKCB.

Genes (8): GNAQ, GNB1, GNG2, HRH1, ITPR1, NFKB1, PLCB1, PRKCB
Small molecules (5): 1,2-diacyl-sn-glycerol; 1-phosphatidyl-1D-myo-inositol 4,5-bisphosphate; 1D-myo-inositol 1,4,5-trisphosphate; calcium(2+); histamine

Pathway: Azelastine H1-Antihistamine Action